Calcimycin
Danio rerio, Comparative Toxicogenomics Database, MeSH D000001

Effects on cell and tissue processes:
- Calcimycin results in decreased leukocyte migration, in Embryo, Nonmammalian (PMID 23539630)
